Estazolam
Homo sapiens, Comparative Toxicogenomics Database, MeSH D004949

Estazolam results in decreased activity of protein:
- AKR1C1, AKR1C2, AKR1C3 (PMID 11995921)

Interactions in context:
- CYP3A4 protein results in increased hydroxylation of Estazolam (PMID 16012077)
